Events in order:
1. Molecular initiating event: Toll-like receptor 4 activation [molecular level]
2. Molecular initiating event: Inactivation of PPARγ [molecular level]
3. Key event: Activation, JNK [cellular level]
4. Key event: Activator protein 1 activation [cellular level]
5. Key event: Pin-1 activation [cellular level]
6. Key event: Latent Transforming growth Factor beta expression [cellular level]
7. Key event: Activation, TGF-beta pathway [cellular level]
8. Key event: Epithelial Mesenchymal Transition [cellular level]
9. Adverse outcome: Pulmonary fibrosis [organ level]

Causal links:
- Toll-like receptor 4 activation -> Activation, JNK (adjacent)
- Inactivation of PPARγ -> Activation, TGF-beta pathway (adjacent)
- Activation, JNK -> Activator protein 1 activation (adjacent)
- Activation, JNK -> Pin-1 activation (adjacent)
- Pin-1 activation -> Latent Transforming growth Factor beta expression (adjacent)
- Activator protein 1 activation -> Latent Transforming growth Factor beta expression (adjacent)
- Latent Transforming growth Factor beta expression -> Activation, TGF-beta pathway (adjacent)
- Activation, TGF-beta pathway -> Epithelial Mesenchymal Transition (adjacent)
- Epithelial Mesenchymal Transition -> Pulmonary fibrosis (adjacent)

Sex: Unspecific

Name: Toll-like receptor 4 activation and peroxisome proliferator-activated receptor gamma inactivation leading to pulmonary fibrosis
Adverse outcome pathway 347, AOP-Wiki. Short name: TLR4 activation, PPAR gamma activation and Pulmonary fibrosis